Overview of the phenylpropanid-flavonoid biosynthetic pathway during the fruit ripening stage in 3 Prunus mira fruit types (PMHF, PMHR and PMHY)
Transcriptomic and metabolomic profiling provide novel insights into fruit development and flesh coloration in Prunus mira Koehne, a special wild peach species. Hong Ying, et al. BMC Plant Biol. 2019;19:463. PMC6825364, F8

Overview of the phenylpropanid-flavonoid biosynthetic pathway during the fruit ripening stage in 3 Prunus mira fruit types (PMHF, PMHR and PMHY). Color scale from dark green to dark red for the heatmap represents the log2 value of the metabolite content. The boxplots based on 3 biological replicates show the variation of the metabolite contents in the 3 fruit types
